# hsa-miR-340-3p

Organism: Homo sapiens
Source: DIANA-TarBase

Experimentally supported targets (40):
- SLC39A1 (solute carrier family 39 member 1)
- ANKS6 (ankyrin repeat and sterile alpha motif domain containing 6)
- SLC25A28 (solute carrier family 25 member 28)
- MICAL3 (microtubule associated monooxygenase, calponin and LIM domain containing 3)
- MGST2 (microsomal glutathione S-transferase 2)
- CCNJL (cyclin J like)
- POLA1 (DNA polymerase alpha 1, catalytic subunit)
- IER3 (immediate early response 3)
- DTX3L (deltex E3 ubiquitin ligase 3L)
- FNBP4 (formin binding protein 4)
- CHGA (chromogranin A)
- RTKN (rhotekin)
- YWHAZ (tyrosine 3-monooxygenase/tryptophan 5-monooxygenase activation protein zeta)
- CTNNB1 (catenin beta 1)
- PFDN2 (prefoldin subunit 2)
- BDP1 (BDP1 general transcription factor IIIB subunit)
- SYNE1 (spectrin repeat containing nuclear envelope protein 1)
- NFX1 (nuclear transcription factor, X-box binding 1)
- TRAF2 (TNF receptor associated factor 2)
- ITGA3 (integrin subunit alpha 3)
- DDX6 (DEAD-box helicase 6)
- PGM2L1 (phosphoglucomutase 2 like 1)
- ARL8B (ARF like GTPase 8B)
- KCNJ6 (potassium inwardly rectifying channel subfamily J member 6)
- WDR83 (WD repeat domain 83)
- BPGM (bisphosphoglycerate mutase)
- TXNL4A (thioredoxin like 4A)
- HIPK2 (homeodomain interacting protein kinase 2)
- TRIB1 (tribbles pseudokinase 1)
- ERCC5 (ERCC excision repair 5, endonuclease)
- IDH2 (isocitrate dehydrogenase (NADP(+)) 2)
- TNRC6B (trinucleotide repeat containing adaptor 6B)
- CBX6 (chromobox 6)
- KIFC2 (kinesin family member C2)
- CLSTN1 (calsyntenin 1)
- BEX3 (brain expressed X-linked 3)
- LARP1 (La ribonucleoprotein 1, translational regulator)
- ATP2A3 (ATPase sarcoplasmic/endoplasmic reticulum Ca2+ transporting 3)
- VGF (VGF nerve growth factor inducible)
- PLXNB2 (plexin B2)
